MNXR193554: reaction in the MetaNetX namespace

Reaction: dTDP-3-acetamido-3,6-dideoxy-alpha-D-glucose + alpha-L-Rha-(1->4)-beta-D-Gal-(1->3)-alpha-D-GalNAc-PP-Und = alpha-D-Qui3NAc-(1->3)-alpha-L-Rha-(1->4)-beta-D-Gal-(1->3)-alpha-D-GalNAc-PP-Und + dTDP + 3 H(+)
Mass and charge balanced.
Compounds:
- dTDP-3-acetamido-3,6-dideoxy-alpha-D-glucose (MNXM1100489; keggC:C22257), C18H29N3O15P2, charge 0, SMILES CC(=O)N[C@@H]1[C@@H](O)[C@@H](OP(=O)(O)OP(=O)(O)OC[C@H]2O[C@@H](N3C=C(C)C(=O)NC3=O)C[C@@H]2O)O[C@H](C)[C@H]1O
- alpha-L-Rha-(1->4)-beta-D-Gal-(1->3)-alpha-D-GalNAc-PP-Und (MNXM1132629; metacycM:CPD-23902), C75H123NO21P2, charge -2, SMILES CC(=O)N[C@H]1[C@@H](OP(=O)([O-])OP(=O)([O-])OC/C=C(/C)CC/C=C(/C)CC/C=C(/C)CC/C=C(/C)CC/C=C(/C)CC/C=C(/C)CC/C=C(/C)CC/C=C(/C)CC/C=C(\C)CC/C=C(\C)CCC=C(C)C)O[C@H](CO)[C@H](O)[C@@H]1O[C@@H]1O[C@H](CO)[C@H](O[C@@H]2O[C@@H](C)[C@H](O)[C@@H](O)[C@H]2O)[C@H](O)[C@H]1O
- alpha-D-Qui3NAc-(1->3)-alpha-L-Rha-(1->4)-beta-D-Gal-(1->3)-alpha-D-GalNAc-PP-Und (MNXM1132630; metacycM:CPD-23903), C83H136N2O25P2, charge -2, SMILES CC(=O)N[C@@H]1[C@@H](O)[C@@H](O[C@@H]2[C@@H](O)[C@H](C)O[C@@H](O[C@@H]3[C@H](O)[C@@H](O)[C@H](O[C@H]4[C@@H](O)[C@@H](CO)O[C@H](OP(=O)([O-])OP(=O)([O-])OC/C=C(/C)CC/C=C(/C)CC/C=C(/C)CC/C=C(/C)CC/C=C(/C)CC/C=C(/C)CC/C=C(/C)CC/C=C(/C)CC/C=C(\C)CC/C=C(\C)CCC=C(C)C)[C@@H]4NC(C)=O)O[C@@H]3CO)[C@@H]2O)O[C@H](C)[C@H]1O
- dTDP (MNXM152; chebi:58369), C10H13N2O11P2, charge -3, SMILES CC1=CN([C@H]2C[C@H](O)[C@@H](COP(=O)([O-])OP(=O)([O-])[O-])O2)C(=O)NC1=O
- H(+) (MNXM1; mnx:PROTON), H, charge 1, SMILES [H+]
EC numbers: 2.4.1

The same reaction in each source database:
- MetaCyc RXN-21945: dTDP-3-acetamido-3,6-dideoxy-alpha-D-glucopyranose + alpha-L-Rha-(1->4)-beta-D-Gal-(1->3)-alpha-D-GalNAc-PP-Und => dTDP + alpha-D-Qui3NAc-(1->3)-alpha-L-Rha-(1->4)-beta-D-Gal-(1->3)-alpha-D-GalNAc-PP-Und + H+
